Operon: cueO
Organism: Escherichia coli K-12 MG1655
Source: RegulonDB 14.5
Location: 137083-138633, forward strand
Promoter sequences: the transcription start is the capital letter

Genes in order:
1. cueO (b0123): multicopper oxidase CueO

Transcription units:
- cueO, from promoter cueOp, start -38 from cueO, sequence tcgattaaattgtgtctgcggcttgaccttcccgtaaggggaaggactatgctcaacgttTgattttgtttcgcctgctta; activated by CueR-Cu+. Unrated evidence.
